ZBTB38
Organism: Homo sapiens
Identifier: Q8NAP3
Protein name: Zinc finger and BTB domain-containing protein 38

Regulation collected from pathway and interaction resources:
- RBBP6 (E3 ubiquitin-protein ligase RBBP6) inhibits ZBTB38 [HINT, HPRD, SIGNOR; PMID 18851979, 24726359]
- AR (Androgen receptor) regulates transcription of ZBTB38 [HTRIdb; PMID 20610535]
- FOXP3 (Forkhead box protein P3) regulates transcription of ZBTB38 [HTRIdb; PMID 20554955]

Intercellular roles and location: intracellular